A compound

## Properties
- Formula: C6H5NO2
- Exact mass: 123.0320
- Mol weight: 123.11

## Reactions
- 2-Aminomuconate semialdehyde <=> this compound + H2O (R11022)

## Pathways
- Tryptophan metabolism (map00380)
- Metabolic pathways (map01100)

## Classification
- Phytochemical compounds > Alkaloids > Alkaloids derived from lysine > Piperidine alkaloids

This compound is Picolinic acid.
KEGG compound C10164
Also called: 2-Pyridinecarboxylic acid

## Cross-references
- CAS: 98-98-6
- PubChem: 12350
- ChEBI: 28747
- KNApSAcK: C00002063
- PDB-CCD: 6PC[PDBj]
- NIKKAJI: J45.682I
